Pathway: gluconeogenesis
Organism: Clostridium tetani (strain Massachusetts / E88)

Class: Carbohydrate biosynthesis

Member: Fructose-1,6-bisphosphatase class 3, gene fbp (CTC_00604), UniProt Q897W7, EC 3.1.3.11
  beta-D-fructose 1,6-bisphosphate + H2O = beta-D-fructose 6-phosphate + phosphate [RHEA:11064]
  Cofactors: Mn(2+)
  Evidence for the pathway: by sequence model
Member: Glucose-6-phosphate isomerase, gene pgi (CTC_02404), UniProt Q891H2, EC 5.3.1.9
  alpha-D-glucose 6-phosphate = beta-D-fructose 6-phosphate [RHEA:11816]
  Location: Cytoplasm
  Evidence for the pathway: by sequence model
Member: Triosephosphate isomerase, gene tpiA (CTC_00380), UniProt Q898R2, EC 5.3.1.1
  D-glyceraldehyde 3-phosphate = dihydroxyacetone phosphate [RHEA:18585]
  Location: Cytoplasm
  Evidence for the pathway: by sequence model
